Type: protein
Organism: Homo sapiens

Targets:
- [this protein] up-regulates the activity of HDAC5 by phosphorylation at Ser498, Ser259. PMID 18692497
- [this protein] up-regulates the activity of HDAC7 by phosphorylation at Ser358, Ser155. PMID 18692497
- [this protein] up-regulates the activity of MFF by phosphorylation at Ser275, Ser172, Ser155. PMID 34010649
- [this protein] up-regulates the activity of PAK4 by phosphorylation at Ser474. PMID 23841590
- [this protein] down-regulates the activity of SSH1 by phosphorylation at Ser978. PMID 21832093
- [this protein] acts, with unknown effect, on GIT1 by phosphorylation at Ser46. PMID 22893698

Regulator: PRKD3
Identifier: O94806
Protein name: Serine/threonine-protein kinase D3